Regulon: LiuR regulon
Organism: Idiomarina loihiensis L2TR
Source: RegPrecise 3
Regulator type: Transcription factor
Regulation mode: repressor
Size: 13 genes in 3 operons
Method: comparative genomics reconstruction; positions are relative to the first gene's start codon
Biological process: Branched-chain amino acid degradation
Regulator family: MerR
Regulator locus tag: IL0873
Regulog: LiuR - Alteromonadales

Regulated operons:
- ivdA. Site: GTTTACGTTAACGTAAAG at -34 (score 6.4). Genes: ivdA (IL0872): 3-ketoacyl-CoA thiolase [isoleucine degradation] (EC 2.3.1.16).
- liuR-liuA-liuB-liuC-liuD-liuE-aacS-IL0880-etfD. Site: CTTTACGTTAACGTAAAC at -62 (score 6.4). Genes: liuR (IL0873): Predicted transcriptional regulator LiuR of leucine degradation pathway, MerR family; liuA (IL0874): Isovaleryl-CoA dehydrogenase (EC 1.3.99.10); liuB (IL0875): Methylcrotonyl-CoA carboxylase carboxyl transferase subunit (EC 6.4.1.4); liuC (IL0876): Methylglutaconyl-CoA hydratase (EC 4.2.1.18); liuD (IL0877): Methylcrotonyl-CoA carboxylase biotin-containing subunit (EC 6.4.1.4); liuE (IL0878): Hydroxymethylglutaryl-CoA lyase (EC 4.1.3.4); aacS (IL0879): Acetoacetyl-CoA synthetase [leucine] (EC 6.2.1.16); IL0880: Sensory box/GGDEF family protein; etfD (IL0881): Electron transfer flavoprotein-ubiquinone oxidoreductase (EC 1.5.5.1).
- bkdA1-bkdA2-bkdB. Site: CTTTACGTAAAGGTAAAG at -61 (score 5.7). Genes: bkdA1 (IL1680): Branched-chain alpha-keto acid dehydrogenase, E1 component, alpha subunit (EC 1.2.4.4); bkdA2 (IL1679): Branched-chain alpha-keto acid dehydrogenase, E1 component, beta subunit (EC 1.2.4.4); bkdB (IL1678): Dihydrolipoamide acyltransferase component of branched-chain alpha-keto acid dehydrogenase complex (EC 2.3.1.168).
